MNXR179936: Bc21

Reaction: C00135_biomass + a tRNAHis = L-Histidyl-tRNA(His)
Not balanced or not checked.

The same reaction in each source database:
- ModelSEED rxn31621 (Bc21): L-Histidyl-tRNA(His) = tRNA(His) + C00135_biomass
